Emerging role of non-coding RNAs in the regulation of Sonic Hedgehog signaling pathway
Emerging role of non-coding RNAs in the regulation of Sonic Hedgehog signaling pathway. Soudeh Ghafouri-Fard, et al. Cancer Cell Int. 2022;22:282. PMC9469619, F2

A schematic representation of the role of several miRNAs in regulating the sonic hedgehog signaling pathway in glioma. Accumulating evidence has revealed that upregulation of miR-326 in combination with curcumin can effectively contribute in the suppression of proliferation, and elevation of the apoptosis process in glioma cells via attenuating the activation of the SHH/GLI1 pathway []. Another finding confirms that miR-9 via targeting PTCH1 and promoting expression of GLI1 can trigger the activation of sonic hedgehog cascade and modulate expression of drug efflux transporters, MDR1 and ABCG2 in glioblastoma cells, therefore enhancing Temozolomide resistance in tumor cells []. Furthermore, mounting research has demonstrated that Chidamide can play an important role in inhibiting the expression levels of Shh, Ihh, and Dhh via upregulating miR-338-5p, thereby suppressing the growth rate, migration, and invasion of human malignant glioma cells. In fact, Chidamide exerts its effects by enhancing oxidative stress via the miR-338-5p-mediated regulation of Hedgehog pathway []

Automatic matches of the figure's words to Homo sapiens gene names (unchecked): SMO, KIF7, SUFU, GLI1, GLI3, GLI2, SHH, PTCH1, VEGFC, MYC, IHH, DHH, BOC, CDON
